# Heme synthesis and processing

Organism: Mus musculus
Source: MitoCarta3.0 (Rath et al. 2021, PMID:33174596)

Members (16):
- Abcb10 (ATP-binding cassette, sub-family B member 10): (inner membrane)
- Abcb6 (ATP-binding cassette, sub-family B member 6): (outer membrane)
- Abcb7 (ATP-binding cassette, sub-family B member 7): (inner membrane)
- Alas1 (aminolevulinic acid synthase 1): (matrix)
- Alas2 (aminolevulinic acid synthase 2, erythroid): (matrix)
- Cox10 (heme A:farnesyltransferase cytochrome c oxidase assembly factor 10): (inner membrane)
- Cox15 (cytochrome c oxidase assembly protein 15): (inner membrane)
- Cpox (coproporphyrinogen oxidase): (inner membrane)
- Fabp1 (fatty acid binding protein 1, liver)
- Fdx1 (ferredoxin 1): (matrix)
- Fdx2 (ferredoxin 2): (matrix)
- Fdxr (ferredoxin reductase): (matrix)
- Fech (ferrochelatase): (inner membrane)
- Hccs (holocytochrome c synthetase): (intermembrane space)
- Ppox (protoporphyrinogen oxidase): (inner membrane)
- Slc25a38 (solute carrier family 25, member 38): (inner membrane)

Parent terms: is a Metals and cofactors
